Category: Malignant Glioma
Organism: Homo sapiens
Source: DisGeNet, disease

Members (67):
1. ACVR1, APOD, ATP1B2, ATRX, BMI1, BRAF, BRCA2, CAT, CCR4, CDKN2A, CDKN2B, CHI3L1, CLCN2, CLCN3, CLCN5, DMXL1, ERBB2, FAM107A, FBXW7, FGF2, FGFR1, FTH1, GDNF, GSTP1, H3-3A, H3C11, HLA-A, HLA-B, HLA-C, HMGN5, IDH1, IL12A, IL12B, MDK, MGMT, MYB, MYBL1, MYLK, NF1, NTRK1, NTRK2, NTRK3, PHLDB1, PLK1, POT1, PPM1D, PSD3, PTEN, PTGS2, QKI
2. RAF1, ROS1, RTEL1, SLC5A5, SOD1, SPP1, STMN1, SUZ12, TERT, TFRC, TNF, TNFSF10, TOP2A, TP53, XAF1, XBP1, XRCC1